SALL1 (sal-like 1 (Drosophila))
Signalling relations curated in SPIKE. Organism: Homo sapiens.

Interacts with: UBE2I (IP) [PMID 16713569]